Tianeptine sodium
KEGG drug D08589
Also called: Stablon (TN)

Properties
- Formula: C21H24ClN2O4S. Na
- Exact mass: 458.1043
- Mol weight: 458.93

Efficacy
- Antidepressant

Classification
- Anatomical Therapeutic Chemical (ATC) classification > N NERVOUS SYSTEM > N06 PSYCHOANALEPTICS > N06A ANTIDEPRESSANTS > N06AX Other antidepressants > N06AX14 Tianeptine

Comment
- Tricyclic antidepressant
- ATC code: N06AX14
- Chemical structure group: DG00958

Cross-references
- CAS: 30123-17-2
- PubChem: 96025273
- LigandBox: D08589
- NIKKAJI: J260.562G
